# tafetinib
Type: synthetic organic

Targets:
fms related receptor tyrosine kinase 3 [FLT3] (inhibitor, inhibition, non-selective; pIC50 7.7; human; PMID 21638122)
fms related receptor tyrosine kinase 4 [FLT4] (inhibitor, inhibition, non-selective; pIC50 7.9; human; PMID 21638122)
kinase insert domain receptor [KDR] (inhibitor, inhibition, non-selective; pIC50 8.3; human; PMID 21638122)
platelet derived growth factor receptor beta [PDGFRB] (inhibitor, inhibition, non-selective; pIC50 7.8; human; PMID 21638122)
ret proto-oncogene [RET] (inhibitor, inhibition, non-selective; pIC50 7.2; human; PMID 21638122)